rspo3 (ZFIN:ZDB-GENE-030131-9814)
GO-CAM causal activity model. Organism: Danio rerio.

Annotated activities:
- rspo3 acts causally upstream of or within posterior lateral line neuromast development [mutant phenotype: PMID 23637337]
- rspo3 acts causally upstream of or within negative regulation of Wnt signaling pathway (part of dorsal/ventral axis specification) [mutant phenotype: PMID 24918770]